(S)-camphor degradation

Source: MetaCyc pathway diagram

Identifier: PWY-6989

Processes:
1. (-)-camphor + a reduced putidaredoxin + O2 => H2O + (-)-exo-3-hydroxycamphor + an oxidized putidaredoxin
   catalysed by: CamC
2. (-)-exo-3-hydroxycamphor + NAD+ => NADH + 3,6-diketocamphane + H+
   catalysed by: 3-exo-hydroxycamphor dehydrogenase
3. NADH + O2 + H+ + 3,6-diketocamphane => H2O + (-)-5-oxo-1,2-campholide + NAD+
   catalysed by: 3,6-diketocamphane 1,6-monooxygenase complex (2,5-diketocamphane 1,2-monooxygenase NADH oxidase component monomer, 3,6-diketocamphane 1,6-monooxygenase oxygenating component monomer)
4. (-)-5-oxo-1,2-campholide => [(1R)-4,5,5-trimethyl-2-oxocyclopent-3-enyl]acetate + H+
5. ATP + [(1R)-4,5,5-trimethyl-2-oxocyclopent-3-enyl]acetate + coenzyme A => AMP + diphosphate + [(1R)-2,2,3-trimethyl-5-oxocyclopent-3-enyl]acetyl-CoA
   catalysed by: 2-oxo-Δ3-4,5,5-trimethylcyclopentenyl acetyl coA synthase (2-oxo-Δ3-4,5,5-trimethylcyclopentenyl acetyl coA synthase subunit B, 2-oxo-Δ3-4,5,5-trimethylcyclopentenyl acetyl coA synthase subunit A)
6. O2 + NADPH + [(1R)-2,2,3-trimethyl-5-oxocyclopent-3-enyl]acetyl-CoA + H+ => H2O + [(2R)-3,3,4-trimethyl-6-oxo-3,6-dihydro-1H-pyran-2-yl]acetyl-CoA + NADP+
   catalysed by: CamG
7. [(2R)-3,3,4-trimethyl-6-oxo-3,6-dihydro-1H-pyran-2-yl]acetyl-CoA => Δ2,5-3,4,4-trimethylpimeloyl-CoA + H+
8. H2O + 3 coenzyme A + A + Δ2,5-3,4,4-trimethylpimeloyl-CoA + H+ => isobutanoyl-CoA + 3 acetyl-CoA + A(H2)
